FAK signaling in FLNC cardiomyopathy
Filamin C Deficiency Impairs Sarcomere Stability and Activates Focal Adhesion Kinase through PDGFRA Signaling in Induced Pluripotent Stem Cell-Derived Cardiomyocytes. Shanshan Gao, et al. Cells. 2024 Feb;13(3). PMC10854597, F8

FAK signaling in FLNC cardiomyopathy. Our data indicate that FLNC is an important regulator of sarcomere structural stability in cardiac myocytes. The loss of FLNC causes structural defect, the activation of pathogenic PDGFRA/FAK signaling pathways, and the downregulation of AKT signaling, which is important for cardiac growth. In this study, we found that AKT activation was reduced with the expression levels of PHLPP1, an AKT-specific phosphatase. The PHLPPA transcript levels were increased in FLNCKO iPSC-CMs compared to isogenic healthy iPSC-CMs. Therefore, we hypothesized that the deletion of FLNC in iPSC-CMs upregulated the expression levels of PHLPP1, a finding that needs further investigation. --- broken line arrows indicate possible/alternative hypothesis

Text mining of the figure suggests these Homo sapiens genes: FLNC, PDGFRA, PHLPP1
